MIR620 (Homo sapiens): relations recorded in Comparative Toxicogenomics Database

MIR620 is affected by benzo[a]pyrene [PMID 27901495].